SynGO synapse annotation of Adrb2
GO-CAM causal activity model. Organism: Mus musculus.
Rationale: ADRB2 was detected in Liquid chromatography-mass spectrometry results of LDCVs. Figure 1: Subcellular fractionation shows immunoblotting of ADRB2 in LDCVs fraction. Figure 2A: Double immunofluorescence staining shows the distribution of ADRB2(green) with Substance P positive LDCV (red). Figure 2B: Post-embedding immunogold (inset) staining against ADRB2 displays localisation on the surface of LDCV. Figure S3 C: Pre-embedding immunogold-silver labelling with Myc antibodies shows localization of ADRB2-Myc in LDCVs in PC12 cells. This is to further validate for the specificity of LDCV localisation.. Experimental description: Mice were used for EM and immunostaining experiments, while rats were used for subcellular fractionation and MS. No mention of mouse strain used ...Authors were contacted for retrieving this information (15/05/2020 Dnyanada, [e-mail address])
Gene products: Adrb2

Annotated activities:
1. activity of Adrb2 [cell fractionation, cell-based assay, electron microscopy, immunodetection assay, mass spectrometry, wide-field fluorescence microscopy: PMID 21321602]
   occurs in: neuronal dense core vesicle (part of spinal cord) [PMID 21321602]